alpha-terpineol hydroxylase
KEGG ortholog K24391
Symbol: P450terp, CYP108

Functional classification:
- KEGG Orthology (KO) > Brite Hierarchies > Protein families: metabolism > Cytochrome P450
- Cytochrome P450 > Cytochrome P450, bacteria type > CYP108 family

Cross-references:
- COG: COG2124

References:
- Peterson JA et al. Cytochrome P-450terp. Isolation and purification of the protein and cloning and sequencing of its operon. J Biol Chem 267:14193-203 (1992) PMID:1629218
